Curated chemical-gene interactions, Comparative Toxicogenomics Database
Organism: organism not stated

Effects on cell and tissue processes:
- the compound affects positive regulation of reactive oxygen species biosynthetic process (PMID 25395496)

Compound: Arsenicals (MeSH D001152)
